Tyrosine-protein phosphatase non-receptor type 2 (PTPN2, UniProt P17706)

Organism: Homo sapiens
EC: 3.1.3.48

Reactions it takes part in
Tyrosine-protein phosphatase non-receptor type 2 + Tyrosine-protein phosphatase non-receptor type 6 + STAM + ECS Complex => Receptor+JAK
Tyrosine-protein phosphatase non-receptor type 2 => Receptor+JAK
Tyrosine-protein phosphatase non-receptor type 2 => JAK
Tyrosine-protein phosphatase non-receptor type 2 => Deoxyribonucleic acid (DNA)